# PDXDC1
Type: protein
Organism: Homo sapiens
Identifier: Q6P996
Protein name: Pyridoxal-dependent decarboxylase domain-containing protein 1

Curated causal relations that act on it:
1. MAPK1 (Mitogen-activated protein kinase 1) acts, with unknown effect, on PDXDC1 by phosphorylation at Thr691 (AGVTLPPtPSGSRTK).
  Evidence (PMID 22028470; Mus musculus, NIH-3T3 cell): We have optimized a chemical genetic system using analog-sensitive ERK2, a form of ERK2 engineered to use an analog of adenosine 5'-triphosphate (ATP), to tag and isolate ERK2 substrates in vitro. This approach identified 80 proteins phosphorylated by ERK2, 13 of which are known ERK2 substrates. With this improved methodology, we detected 98 sites directly phosphorylated by ERK2 on 80 proteins from NIH 3T3-L1 fibroblasts. Thirteen of these proteins are known substrates and the rest represent previously unknown kinase/substrate interactions. (table1)